AMP biosynthesis via salvage pathway in Francisella philomiragia subsp. philomiragia (strain ATCC 25017 / CCUG 19701 / FSC 153 / O#319-036)

Class: Purine metabolism

Sub-pathway: AMP from ADP
Step 1 of 1: Adenylate kinase, gene adk (Fphi_0011), UniProt B0TXR2, EC 2.7.4.3
  AMP + ATP = 2 ADP [RHEA:12973]
  Location: Cytoplasm
  Function: Catalyzes the reversible transfer of the terminal phosphate group between ATP and AMP. Plays an important role in cellular energy homeostasis and in adenine nucleotide metabolism.
  Evidence for the pathway: by sequence model

Sub-pathway: AMP from adenine
Step 1 of 1: Adenine phosphoribosyltransferase, gene apt (Fphi_0975), UniProt B0TWU0, EC 2.4.2.7
  AMP + diphosphate = 5-phospho-alpha-D-ribose 1-diphosphate + adenine [RHEA:16609]
  Location: Cytoplasm
  Evidence for the pathway: by sequence model
